aldh8a1 (ZFIN:ZDB-GENE-040912-3)
GO-CAM causal activity model. Organism: Danio rerio.

Annotated activities:
- aldh8a1 acts causally upstream of or within liver development [mutant phenotype: PMID 22982668]